Model of the regulatory cross-talk between the calpain/calpastatin pathway and NFI in MG cells
Effects of nuclear factor I phosphorylation on calpastatin (CAST) gene variant expression and subcellular distribution in malignant glioma cells. The Minh Vo, et al. J Biol Chem. 2019 Jan 25;294(4):1173-1188. PMC6349116, F8

Model of the regulatory cross-talk between the calpain/calpastatin pathway and NFI in MG cells. In the cytoplasm, calcineurin is cleaved and activated by calpain. Activated calcineurin translocates to the nucleus, dephosphorylates, and activates NFI. Hypophosphorylated NFI up-regulates cell migration–promoting FABP7 as well as CAST variants that exclude the XL domain and preferentially localize to the cytoplasm. NFI also negatively affects the expression of plasma membrane–associated full-length calpastatin. As a consequence, calpastatin–calpain interaction at the plasma membrane is reduced, calpain remains active, calpain target effectors are cleaved, and MG cell migration is enhanced.

Automatic matches of the figure's words to Homo sapiens gene names (unchecked): CAST, NFIC, PPP3R1, PPP3CC, PPP3R2, PPP3CA, PPP3CB, FABP7
